Neurocalcin-delta (gene NCALD, UniProt P61601, HMDBP07834, locus 8q22.2)

Organism: Homo sapiens
General function: Involved in calcium ion binding
Specific function: May be involved in the calcium-dependent regulation of rhodopsin phosphorylation. Binds three calcium ions
Domains: efhand (PF00036)

Associated metabolites:
Calcium

Gene Ontology:
Function: cation binding; calcium ion binding; binding; metal ion binding; ion binding

References:
PMID 15489334, PMID 11230166, PMID 11267673